Pseudomonas aeruginosa UCBPP-PA14 (BioModels MODEL2106110001): Urea cycle and metabolism of amino groups
Organism: Pseudomonas aeruginosa UCBPP-PA14
7 reactions and 11 genes.

- NADP + Phosphate + 2-Acetamido-5-oxopentanoate → NADPH + n-acetylglutamyl-phosphate in the cytosol. N-acetyl-g-glutamyl-phosphate reductase (EC 1.2.1.38), encoded by argC [PA14_08480]. Rhea 21588, 21589; KEGG R03443; MetaNetX MNXR571. *JAB 01/28/14 - reaction bounds appeared to be set opposite formula directionality
- L-Arginine + H+ → CO2 + Agmatine in the cytosol. Arginine decarboxylase (EC 4.1.1.19), encoded by speA [PA14_63990] or speC [PA14_58630] or adi [PA14_41020]. Rhea 17641, 17642; KEGG R00566; MetaNetX MNXR778.
- H2O + 2 H+ + Urea → CO2 + 2 NH3 in the cytosol. urease (EC 3.5.1.5), encoded by ureC [PA14_64390] or (ureA [PA14_64350] and ureB [PA14_64370]). KEGG R00131.
- ATP + L-Glutamate + H+ ⇌ ADP + L-Glutamyl 5-phosphate in the cytosol. Glutamate 5-kinase (EC 2.7.2.11), encoded by proB [PA14_60420]. Rhea 14877, 14878; KEGG R00239; MetaNetX MNXR32778.
- NADPH + L-Glutamyl 5-phosphate → NADP + Phosphate + L-Glutamate5-semialdehyde in the cytosol. Glutamate-5-semialdehyde dehydrogenase (EC 1.2.1.41), encoded by proA [PA14_12010]. Rhea 19541, 19542; KEGG R03313; MetaNetX MNXR2454. *JAB 04/28/14 - rewrote reaction directionality, function is the same
- Acetyl-CoA + L-Glutamate → CoA + H+ + N-Acetyl-L-glutamate in the cytosol. N-acetylglutamate synthase (EC 2.3.1.1), encoded by argA [PA14_68740]. Rhea 24292, 24293; KEGG R00259; MetaNetX MNXR30582.
- H2O + N-Acetylornithine ⇌ Acetate + Ornithine in the cytosol. acetylornithine deacetylase (EC 3.5.1.14, 3.5.1.16), encoded by argE [PA14_68770]. KEGG R00669.

Genes: argC, proA, speA, speC, adi, ureC, ureA, ureB, proB, argA, argE